Organism: Rattus norvegicus
Source: PhosphoSitePlus regulatory sites

Modified sites with a known effect (1):
- S314 phosphorylation: AGRRTMQsISNEQKA | domain 7tm_1 | function: receptor desensitization, altered; activity, inhibited | PMID 19103592

Protein: Htr2a (5-hydroxytryptamine receptor 2A)
Protein type: GPCR, family 1; Membrane protein, integral; Membrane protein, multi-pass; Receptor, GPCR
UniProt: P14842
